Cyclin-dependent kinase-like 5 (gene CDKL5, UniProt O76039, HMDBP01211); also called Serine/threonine-protein kinase 9

Organism: Homo sapiens
Type: enzyme
EC: 2.7.11.22
Location: Nucleus
General function: Involved in protein kinase activity
Specific function: Mediates phosphorylation of MECP2
Domains: Pkinase (PF00069)

Associated metabolites:
Adenosine triphosphate; ADP

Gene Ontology:
Function: protein serine/threonine kinase activity; protein kinase activity; atp binding; binding; catalytic activity; transferase activity; transferase activity, transferring phosphorus-containing groups; kinase activity; nucleoside binding; purine nucleoside binding; adenyl nucleotide binding; adenyl ribonucleotide binding
Process: metabolic process; protein amino acid phosphorylation; phosphorylation; phosphate metabolic process; phosphorus metabolic process; cellular metabolic process

References:
PMID 18669648, PMID 18691976, PMID 19369195, PMID 15772651, PMID 16959974, PMID 17344846, PMID 9721213, PMID 12736870, PMID 8864140, PMID 15492925, PMID 15917271, PMID 16935860, PMID 15499549, PMID 15689447, PMID 16015284, PMID 16611748, PMID 18790821, PMID 17993579, PMID 18809835, PMID 19253388, PMID 19241098